Relations of Homo sapiens GPKOW in PhosphoSitePlus, through Pathway Commons

GPKOW has its phosphorylation controlled by PRKACA [PMID 21712546, 21880142, 22115753].